# butane monooxygenase gamma subunit
KEGG ortholog K21319
Symbol: bmoZ
EC: 1.14.13.230

## Reactions catalysed
Butane + NADH + H+ + Oxygen <=> 1-Butanol + NAD+ + H2O (R11448)

## Pathways
Butanoate metabolism (map00650)
Metabolic pathways (map01100)
Microbial metabolism in diverse environments (map01120)
Degradation of aromatic compounds (map01220)

## Functional classification
Enzymes > 1. Oxidoreductases > 1.14  Acting on paired donors, with incorporation or reduction of molecular oxygen > 1.14.13  With NADH or NADPH as one donor, and incorporation of one atom of oxygen into the other donor > 1.14.13.230  butane monooxygenase (soluble)

## References
Sluis MK et al. Molecular analysis of the soluble butane monooxygenase from 'Pseudomonas butanovora'. Microbiology 148:3617-29 (2002) doi:10.1099/00221287-148-11-3617
